Equation: [thioredoxin]-disulfide + L-methionine + H2O = L-methionine (R)-S-oxide + [thioredoxin]-dithiol
Left side:
- [thioredoxin]-disulfide: GENERIC:10700; reactive part L-cystine residue (CHEBI:50058, position n/n+3)
- L-methionine [L-methionine zwitterion]: CHEBI:57844; formula C5H11NO2S, charge 0; SMILES CSCC[C@H]([NH3+])C(=O)[O-]
- H2O [water]: CHEBI:15377; formula H2O, charge 0; SMILES O
Right side:
- L-methionine (R)-S-oxide [L-methionine (R)-S-oxide zwitterion]: CHEBI:58773; formula C5H11NO3S, charge 0; SMILES C[S@@](=O)CC[C@H]([NH3+])C(=O)[O-]
- [thioredoxin]-dithiol: GENERIC:10698; reactive part L-cysteine residue (CHEBI:29950, position n); reactive part L-cysteine residue (CHEBI:29950, position n+3)
Reaction SMILES (left to right): *N[C@@H](CSSC[C@H](N*)C(*)=O)C(*)=O.CSCC[C@H]([NH3+])C(=O)[O-].[H]O[H]>>C[S@@](=O)CC[C@H]([NH3+])C(=O)[O-].*N[C@@H](CS)C(*)=O.*N[C@@H](CS)C(*)=O
Status: approved, chemically balanced.

Enzymes curated in Swiss-Prot (16 proteins, 9 organisms):
- Escherichia coli (strain K12): msrC (P76270; experimental; PMID:17535911)
- Mus musculus (Mouse): Msrb2 (Q78J03; by similarity); Msrb3 (Q8BU85; by similarity); Msrb1 (Q9JLC3; experimental; PMID:11929995, PMID:14699060, PMID:20605785, PMID:23911929)
- Saccharomyces cerevisiae (strain ATCC 204508 / S288c) (Baker's yeast): YKL069W (P36088; experimental; PMID:19049972)
- Bos taurus (Bovine): MSRB1 (Q3MHL9; by similarity)
- Danio rerio (Zebrafish) (Brachydanio rerio): msrb2 (Q6NW52; by similarity); msrb1 (Q802G6; by similarity)
- Homo sapiens (Human): MSRB3 (Q8IXL7; by similarity); MSRB1 (Q9NZV6; by similarity); MSRB2 (Q9Y3D2; by similarity)
- Pongo abelii (Sumatran orangutan) (Pongo pygmaeus abelii): MSRB1 (Q5R869; by similarity); MSRB3 (Q5R930; by similarity)
- Rattus norvegicus (Rat): Msrb2 (Q4FZX5; by similarity); Msrb1 (Q52KJ8; by similarity)
- Sus scrofa (Pig): MSRB1 (A1E952; by similarity)

Literature: PMID:20382110, PMID:20504774, PMID:20851894, PMID:19049972, PMID:12504094, PMID:21989933

Enzyme classification: EC 1.8.4.14, L-methionine (R)-S-oxide reductase
Gene Ontology function: GO:0033745 L-methionine (R)-S-oxide reductase activity
Cross-references: EcoCyc 1.8.4.14-RXN; MetaCyc 1.8.4.14-RXN; KEGG R07608
Rhea entry RHEA:21260.
